SynGO synapse annotation of atg9
Organism: Caenorhabditis elegans
Type: Gene Ontology causal activity model
Rationale: The study shows the existence of a synaptically localized ATG-9 pool that undergoes exo-endocytosis and localizes at a subset of synaptic vesicles in C. elegans. The exo-endocytosis of ATG-9 is important for synaptic authopagy. Authors also show that ATG9A localizes at presynapses in mammalian synapses (Fig 6a-c, g-i; Fig 7b-c).. Experimental description: They used transgenic animals expressing ATG-9::GFP. The antibody against Atg9A (ab108338) is KO-validated.

Annotated activities:
1. activity of atg9 [confocal microscopy, electron microscopy, immunodetection assay, knockout: PMID 35065714]
   occurs in: synaptic vesicle membrane (part of cholinergic synapse) [PMID 35065714]

Gene products: atg9